Type: protein
Organism: Homo sapiens

Targets:
[this protein] down-regulates the activity of SCN10A by binding. PMID 20679355
[this protein] down-regulates the activity of SCN11A by binding. PMID 20679355
[this protein] down-regulates the activity of SCN1A by binding. PMID 20679355
[this protein] down-regulates the activity of SCN2A by binding. PMID 20679355
[this protein] down-regulates the activity of SCN3A by binding. PMID 20679355
[this protein] down-regulates the activity of SCN4A by binding. PMID 20679355
[this protein] down-regulates the activity of SCN5A by binding. PMID 20679355
[this protein] down-regulates the activity of SCN8A by binding. PMID 20679355
[this protein] down-regulates the activity of SCN9A by binding. PMID 20679355

Regulator: FGF11
Identifier: Q92914
Protein name: Fibroblast growth factor 11